Organism: Homo sapiens

Regulation collected from pathway and interaction resources:
CSNK2A1 (Casein kinase II subunit alpha) activates [this gene product] [ACSN, HPRD, PhosphoPoint, PhosphoSite, SIGNOR, iPTMnet, phosphoELM; PMID 15066279, 18583988, 19118383, 20471329, 20507565, 20533398, 20955519, 21118972, 21576760, 21592330, 9407949, 10023679]
CSNK2A2 (Casein kinase II subunit alpha') acts on [this gene product] [ACSN, PhosphoPoint, PhosphoSite, phosphoELM; PMID 15066279, 18583988, 19118383, 20471329, 20507565, 20533398, 20955519, 21118972, 21576760, 21592330, 9407949, 10023679]
CDK5 (Cyclin-dependent kinase 5) activates [this gene product] [ACSN, PhosphoSite, REACH, RLIMS-P, SIGNOR, Sparser, iPTMnet; PMID 20724832, 21727086, 21922195, 23589330, 20473298, 21600237, 22749145, 26942017, 27655688, 32679368]
MDM2 (E3 ubiquitin-protein ligase Mdm2) inhibits [this gene product] [ACSN, SIGNOR, SPIKE; PMID 11779693, 14761977, 15876864, 17110379, 20724832, 21727086, 21922195, 9450543, 20711647]
EP300 (Histone acetyltransferase p300) activates [this gene product] [HINT, HPRD, HPRD-phos, IntAct, SPIKE, dbPTM; PMID 14633989, 19934257, 20808282, 20856196, 20711647]
MUTYH (Adenine DNA glycosylase) activates [this gene product] [DIP, HINT, HPRD, KEGG-MEDICUS, SPIKE; PMID 19820168, 11092888, 24209961, 16189514]
GZMA (Granzyme A) inhibits (majority of sources) or activates [this gene product] [HINT, HPRD, HPRD-phos, InnateDB, SPIKE, Wang; PMID 12524539, 17008916, 12555094]
FEN1 (Flap endonuclease 1) activates [this gene product] [HPRD, SPIKE, Wang; PMID 11601988, 16189514]
ERCC6 (Chimeric ERCC6-PGBD3 protein) inhibits [this gene product] [SIGNOR; PMID 17567611]
ERCC6 (DNA excision repair protein ERCC-6) inhibits [this gene product] [SIGNOR; PMID 17567611]
GAPDH (Glyceraldehyde-3-phosphate dehydrogenase) activates [this gene product] [SPIKE; PMID 18776186]
HUS1+RAD1+RAD9A complex activates [this gene product] [SPIKE; PMID 17426133]
PRKN (E3 ubiquitin-protein ligase parkin) inhibits [this gene product] [SIGNOR; PMID 27148961]
RECQL4 (ATP-dependent DNA helicase Q4) activates [this gene product] [SPIKE; PMID 19567405]
SIRT1 (NAD-dependent protein deacetylase sirtuin-1) activates [this gene product] [IntAct, SPIKE; PMID 19934257]
TDG (G/T mismatch-specific thymine DNA glycosylase) activates [this gene product] [KEGG-MEDICUS, SPIKE; PMID 11864601]
Signalling regulators without a cited paper, each activates [this gene product]: APEX2, BCL2, LIG1, NPM1 [Wang]; MBD4, MPG, NTHL1, OGG1, SMUG1, UNG [KEGG-MEDICUS]
MYC (Myc proto-oncogene protein) induces transcription of [this gene product] [DoRothEA-A, DoRothEA-reviews, ENCODE-proximal, HTRI, HTRIdb, RegNetwork, TFactS, TRED, DoRothEA confidence A; PMID 11085504, 11983916, 12695333, 14519204]
HIF1A (Hypoxia-inducible factor 1-alpha) represses transcription of [this gene product] [ExTRI, TRRUST, DoRothEA confidence D; PMID 14599768, 19101986, 19524065]
CREB1 (Cyclic AMP-responsive element-binding protein 1) induces transcription of [this gene product] [ExTRI, GEREDB, NTNU.Curated; PMID 17938202, 20573957]
SP1 (Transcription factor Sp1) represses transcription of [this gene product] [ExTRI, FANTOM4, RegNetwork, TRED, TRRUST, DoRothEA confidence A; PMID 18208837, 7534297]
USF1 (Upstream stimulatory factor 1) induces transcription of [this gene product] [ENCODE-proximal, ExTRI, FANTOM4, HOCOMOCO, RegNetwork, TRED, TRRUST, DoRothEA confidence A; PMID 7534297, 9506886]
FOXP3 (Forkhead box protein P3) regulates transcription of [this gene product] [HTRIdb; PMID 20554955]
GATA2 (Endothelial transcription factor GATA-2) represses transcription of [this gene product] [ORegAnno, PAZAR, DoRothEA confidence A; PMID 22951020]
MITF (Microphthalmia-associated transcription factor) induces transcription of [this gene product] [HOCOMOCO, JASPAR, PAZAR, TFactS, DoRothEA confidence A; PMID 1999537]
MYCN (N-myc proto-oncogene protein) induces transcription of [this gene product] [HTRI, HTRIdb, DoRothEA confidence D; PMID 16093321]
TP53 (Cellular tumor antigen p53) induces transcription of [this gene product] [ARACNe-GTEx, ExTRI, HTRI, HTRIdb, DoRothEA confidence D; PMID 18208837]
Transcription factors without a cited paper, each regulates transcription of [this gene product]: ATF1 [JASPAR, RegNetwork, TRED, DoRothEA confidence C]
hsa-miR-1293 targets the mRNA of [this gene product] [miRTarBase; PMID 32320642]
Small molecules without a cited paper, each acts on [this gene product]: 126941, 30323, 31703, 3385, 42890, 457193 [CancerDrugsDB]
Acetylation at Lys6 by EP300 [HPRD; PMID 14633989]
Acetylation at Lys7 by EP300 [HPRD, dbPTM; PMID 14633989]
Cleavage at Lys31 by GZMA [HPRD; PMID 12524539, 12555094]
Phosphorylation at Ser123 by CSNK2A1 [HPRD, KEA, SIGNOR; PMID 10023679]
Phosphorylation at Thr233 by CDK5 [PhosphoSite, REACH, RLIMS-P, SIGNOR, Sparser; PMID 20473298, 21600237, 21727086, 22749145, 26942017, 27655688, 32679368]
Phosphorylation at Ser290 by CSNK2A1 [KEA, phosphoELM; PMID 10023679]; CSNK2A2 [KEA, phosphoELM; PMID 10023679]
Binding partners, no direction known: ANP32A [Cui2007, HPRD, Wang; PMID 12524539]; [this gene product] [HINT, HPRD; PMID 10667800, 11286553, 23355472, 24311596, 26458045, 29374164, 30082511, 31816044, 32454397, 32542366, 34188778, 36018803, 36652434, 37264933, 9108029]; DCTN1 [HPRD, SPIKE; PMID 9361024, 16189514]; HIF1A [HPRD, SPIKE; PMID 10594042, 16189514]; HMGB1 [SPIKE; PMID 17803946]; HMGB2 [HPRD, SPIKE; PMID 12524539, 16189514]; HNRNPL [BioGRID, HPRD; PMID 11809897]; HSPA1A [HPRD, IntAct, SPIKE; PMID 10629618, 11133992, 16713569]; HSPA1B [HINT, IntAct, SPIKE; PMID 10629618, 11133992]; NME1 [Cui2007, HPRD, SPIKE, Wang; PMID 12524539, 16189514]; PCNA [HINT, HPRD, SPIKE; PMID 10559261, 11601988, 16189514]; POLB [HINT, HPRD, Lit-BM-17, SPIKE; PMID 17803946, 9207062]; SET [HPRD, SPIKE; PMID 12524539, 12628186, 16189514]; UBE2I [HPRD, SPIKE; PMID 12110916, 16713569]; XRCC1 [HINT, HPRD, Lit-BM-17, SPIKE; PMID 11707423, 19934257, 16713569]; XRCC6 [HPRD, SPIKE; PMID 8621488, 16189514]

Intercellular roles and location: intracellular
NetPath pathways: Thymic stromal lymphopoietin (TSLP); Thyroid-stimulating hormone (TSH)

Target: APEX1
Identifier: P27695
Protein name: DNA repair nuclease/redox regulator APEX1